RHEA:55852: [(2->6)-alpha-D-glucosyl-(1->4)-N-acetyl-alpha-D-neuraminosyl](n) + n acetyl-CoA = [(2->6)-alpha-D-glucosyl-(1->4)-N,O(9)-diacetyl-alpha-D-neuraminosyl](n) + n CoA

Left side:
- [(2->6)-alpha-D-glucosyl-(1->4)-N-acetyl-alpha-D-neuraminosyl](n): POLYMER:14318; formula H2O(C17H26NO13)n, charge (0)(-1)n; polymer of CHEBI:139287
- n x acetyl-CoA [acetyl-CoA(4−)]: CHEBI:57288; formula C23H34N7O17P3S, charge -4; SMILES CC(=O)SCCNC(=O)CCNC(=O)[C@H](O)C(C)(C)COP(=O)([O-])OP(=O)([O-])OC[C@H]1O[C@@H](n2cnc3c(N)ncnc32)[C@H](O)[C@@H]1OP(=O)([O-])[O-]
Right side:
- [(2->6)-alpha-D-glucosyl-(1->4)-N,O(9)-diacetyl-alpha-D-neuraminosyl](n): POLYMER:14320; formula H2O(C19H28NO14)n, charge (0)(-1)n; polymer of CHEBI:139289
- n x CoA [coenzyme A(4−)]: CHEBI:57287; formula C21H32N7O16P3S, charge -4; SMILES CC(C)(COP(=O)([O-])OP(=O)([O-])OC[C@H]1O[C@@H](n2cnc3c(N)ncnc32)[C@H](O)[C@@H]1OP(=O)([O-])[O-])[C@@H](O)C(=O)NCCC(=O)NCCS
Status: approved, chemically balanced.

Enzymes curated in Swiss-Prot (1 proteins, 1 organisms):
- Neisseria meningitidis: oatWY, Polysialic acid O-acetyltransferase (Q93S40; experimental; PMID:19525232)

Literature: PMID:19525232
